Participants:
- 3-oxo-(17Z,20Z,23Z,26Z,29Z)-dotriacontapentaenoyl-CoA [(17Z,20Z,23Z,26Z,29Z)-3-oxodotriacontapentaenoyl-CoA(4−)]: CHEBI:74254; formula C53H82N7O18P3S, charge -4; SMILES CC/C=C\C/C=C\C/C=C\C/C=C\C/C=C\CCCCCCCCCCCCCC(=O)CC(=O)SCCNC(=O)CCNC(=O)[C@H](O)C(C)(C)COP(=O)([O-])OP(=O)([O-])OC[C@H]1O[C@@H](n2cnc3c(N)ncnc32)[C@H](O)[C@@H]1OP(=O)([O-])[O-]
- NADPH [NADPH(4−)]: CHEBI:57783; formula C21H26N7O17P3, charge -4; SMILES NC(=O)C1=CN([C@@H]2O[C@H](COP(=O)([O-])OP(=O)([O-])OC[C@H]3O[C@@H](n4cnc5c(N)ncnc54)[C@H](OP(=O)([O-])[O-])[C@@H]3O)[C@@H](O)[C@H]2O)C=CC1
- H(+) [hydron]: CHEBI:15378; formula H, charge 1; SMILES [H+]
- (3R)-hydroxy-(17Z,20Z,23Z,26Z,29Z)-dotriacontapentaenoyl-CoA [(3R,17Z,20Z,23Z,26Z,29Z)-3-hydroxydotriacontapentaenoyl-CoA(4−)]: CHEBI:76473; formula C53H84N7O18P3S, charge -4; SMILES CC/C=C\C/C=C\C/C=C\C/C=C\C/C=C\CCCCCCCCCCCCC[C@@H](O)CC(=O)SCCNC(=O)CCNC(=O)[C@H](O)C(C)(C)COP(=O)([O-])OP(=O)([O-])OC[C@H]1O[C@@H](n2cnc3c(N)ncnc32)[C@H](O)[C@@H]1OP(=O)([O-])[O-]
- NADP(+) [NADP(3−)]: CHEBI:58349; formula C21H25N7O17P3, charge -3; SMILES NC(=O)c1ccc[n+]([C@@H]2O[C@H](COP(=O)([O-])OP(=O)([O-])OC[C@H]3O[C@@H](n4cnc5c(N)ncnc54)[C@H](OP(=O)([O-])[O-])[C@@H]3O)[C@@H](O)[C@H]2O)c1
Reaction SMILES (left to right): CC/C=C\C/C=C\C/C=C\C/C=C\C/C=C\CCCCCCCCCCCCCC(=O)CC(=O)SCCNC(=O)CCNC(=O)[C@H](O)C(C)(C)COP(=O)([O-])OP(=O)([O-])OC[C@H]1O[C@@H](N2C=NC3=C2N=CN=C3N)[C@H](O)[C@@H]1OP(=O)([O-])[O-].NC(=O)C1=CN([C@@H]2O[C@H](COP(=O)([O-])OP(=O)([O-])OC[C@H]3O[C@@H](N4C=NC5=C4N=CN=C5N)[C@H](OP(=O)([O-])[O-])[C@@H]3O)[C@@H](O)[C@H]2O)C=CC1.[H+]>>CC/C=C\C/C=C\C/C=C\C/C=C\C/C=C\CCCCCCCCCCCCC[C@@H](O)CC(=O)SCCNC(=O)CCNC(=O)[C@H](O)C(C)(C)COP(=O)([O-])OP(=O)([O-])OC[C@H]1O[C@@H](N2C=NC3=C2N=CN=C3N)[C@H](O)[C@@H]1OP(=O)([O-])[O-].NC(=O)C1=CC=C[N+]([C@@H]2O[C@H](COP(=O)([O-])OP(=O)([O-])OC[C@H]3O[C@@H](N4C=NC5=C4N=CN=C5N)[C@H](OP(=O)([O-])[O-])[C@@H]3O)[C@@H](O)[C@H]2O)=C1
Status: approved, chemically balanced.

Literature: PMID:12482854

These participants make up RHEA:39519: 3-oxo-(17Z,20Z,23Z,26Z,29Z)-dotriacontapentaenoyl-CoA + NADPH + H(+) = (3R)-hydroxy-(17Z,20Z,23Z,26Z,29Z)-dotriacontapentaenoyl-CoA + NADP(+)
Gene Ontology function: GO:0018454 acetoacetyl-CoA reductase activity
Specific form of: a very-long-chain (3R)-3-hydroxyacyl-CoA + NADP(+) = a very-long-chain 3-oxoacyl-CoA + NADPH + H(+) (RHEA:48680)
